Arsenite
KEGG compound C06697
Also called: Trisoxylatoarsine

Properties:
* Formula: AsO3
* Exact mass: 122.9063
* Mol weight: 122.92

Reactions:
* Arsenate ion + Glutaredoxin <=> Arsenite + Glutaredoxin disulfide (R05747, EC 1.20.4.1)
* Arsenite + H2O + 2 Oxidized azurin <=> Arsenate ion + 2 Reduced azurin + 2 H+ (R05751, EC 1.20.9.1)
* Arsenite + Acceptor <=> Arsenate ion + Reduced acceptor (R05752, EC 1.20.99.1)
* Arsenite + H2O + 2 Ferricytochrome c <=> Arsenate ion + 2 Ferrocytochrome c + 2 H+ (R09787, EC 1.20.2.1, 1.20.9.1)
* Arsenate ion + Thioredoxin <=> Arsenite + Thioredoxin disulfide + H2O (R10927, EC 1.20.4.4)

Pathways:
* Chemical carcinogenesis - receptor activation (map05207)

Networks:
* PI3K signaling (cancer) (nt06214)

Cross-references:
* CAS: 15502-74-6
* PubChem: 8922
* ChEBI: 29866 49900
* PDB-CCD: AST[PDBj]
* J-GLOBAL: J2.763.523G
